Pathway figure: Model proposed for GS143-mediated HIV-1 reactivation
Paper: GS143, an inhibitor of E3 ligase β-TrCP, reverses HIV-1 latency without activating T cells via unconventional activation of NFκB. Srijata Sarkar, et al. PLoS Pathog. 2025 Apr;21(4). PMC11999137, F9
Text mining of the figure suggests these Homo sapiens genes: GSK3A, GSK3B, AXIN1, AXIN2, APC, PROC, CSNK1A1, KRT1, CSNK1A1L, BIRC2, RELA, SYT1, GORASP1, WNK1, MAP3K14, MAP4K4, CHUK, CUX1, NFKB2, OAS3, PMEL, SART3, TPX2, SND1, ASCC2, RELB, EP300, CREBBP, EIF4E, OPN1LW, PAG1, PCBP4, GATA4, FEZF2, FKBP4, GTF2H4, PMPCB, PSIP1, H3P42

Caption: GS143 treatment results into accumulation of (1) IκBα and β-catenin by inhibition of their interaction with β-TrCP. [2] Inhibition of basal NFкB signaling leads to the downregulation of cIAP2, which in turn leads to the stabilization of NFкB inducing Kinase (NIK) and phosphorylation IкB kinases (IKK). [3] NIK phosphorylates and activates IKKɑ/β. Thus, GS143 partially activates non-canonical pathway that does not culminate into the processing of p100 leading to the release of the p52 and subsequently nuclear translocation of p52-RelB. GS143 interferes with β-TrCP-mediated processing of p100. [4] Activation of IKK leads to phosphorylation of p65 at serine 536 located in the transactivation domain. This modification is shown to reduce the affinity of p65 for IкBɑ and p50 and promote its nuclear translocation and DNA binding that could lead to HIV-1 reactivation. [5] β-catenin supports p65 output in the nucleus possibly by promoting acetylation of p65. SMAC-mimetic AZD5582-mediated activation of non-canonical NFκB signaling pathway is also shown
